NAD(+) biosynthesis in Bacillus cereus (strain ZK / E33L)

Class: Cofactor biosynthesis

Sub-pathway: deamido-NAD(+) from nicotinate D-ribonucleotide
Step 1 of 1: Probable nicotinate-nucleotide adenylyltransferase, gene nadD (BCE33L4078), UniProt Q634L0, EC 2.7.7.18
  nicotinate beta-D-ribonucleotide + ATP + H(+) = deamido-NAD(+) + diphosphate [RHEA:22860]
  Evidence for the pathway: by sequence model

Sub-pathway: NAD(+) from deamido-NAD(+) (ammonia route)
Step 1 of 1: NH(3)-dependent NAD(+) synthetase, gene nadE (BCE33L1810), UniProt Q63CG2, EC 6.3.1.5
  deamido-NAD(+) + NH4(+) + ATP = AMP + diphosphate + NAD(+) + H(+) [RHEA:21188]
  Evidence for the pathway: by sequence model

Sub-pathway: quinolinate from L-kynurenine
Step 2 of 3: Kynureninase, gene kynU (BCE33L2488), UniProt Q63AJ0, EC 3.7.1.3
  L-kynurenine + H2O = anthranilate + L-alanine + H(+) [RHEA:16813]
  3-hydroxy-L-kynurenine + H2O = 3-hydroxyanthranilate + L-alanine + H(+) [RHEA:25143]
  Cofactors: pyridoxal 5'-phosphate
  Function: Catalyzes the cleavage of L-kynurenine (L-Kyn) and L-3-hydroxykynurenine (L-3OHKyn) into anthranilic acid (AA) and 3-hydroxyanthranilic acid (3-OHAA), respectively.
  Evidence for the pathway: by sequence model

Sub-pathway: quinolinate from iminoaspartate
Step 1 of 1: Quinolinate synthase, gene nadA (BCE33L4173), UniProt Q634B5, EC 2.5.1.72
  iminosuccinate + dihydroxyacetone phosphate => quinolinate + phosphate + 2 H2O + H(+) [RHEA:25888]
  Cofactors: [4Fe-4S] cluster
  Location: Cytoplasm
  Function: Catalyzes the condensation of iminoaspartate with dihydroxyacetone phosphate to form quinolinate.
  Evidence for the pathway: by sequence model
